SCGB3A1 (Homo sapiens): relations recorded in Comparative Toxicogenomics Database

SCGB3A1 is affected by 5-aza-2'-deoxycytidine [PMID 19442645]; Arsenic [PMID 27838757]; aflatoxin B1 [PMID 21641981]; benzo[a]pyrene [PMID 27901495]; bisphenol A [PMID 31601247]; fulvestrant [PMID 31601247]; valproic acid [PMID 29154799].